Ligand: dopamine
Type: metabolite, approved drug

Targets:
- D1 receptor [DRD1] (agonist, full agonist; pKi 4.3-5.6; human; PMID 1826762, 7525564)
- D2 receptor [DRD2] (agonist, full agonist; pKi 4.7-7.2; human; PMID 8301582, 7756621, 7576010)
- D2 receptor [Drd2] (agonist, full agonist; pKi 5.3-6.4; rat; PMID 1975644, 10617689)
- D3 receptor [DRD3] (agonist, full agonist; pKi 6.4-7.3; human; PMID 8301582, 7756621, 7576010, 1975644)
- D4 receptor [DRD4] (agonist, full agonist; pKi 7.6; human; PMID 1840645)
- D4 receptor [Drd4] (agonist, full agonist; pKi 7.4; rat; PMID 10617689)
- D5 receptor [DRD5] (agonist, full agonist; pKi 6.6; human; PMID 1826762)